Pathway: lipid IV(A) biosynthesis
Organism: Methylobacillus flagellatus (strain ATCC 51484 / DSM 6875 / VKM B-1610 / KT)

Class: Glycolipid biosynthesis

Sub-pathway: lipid IV(A) from (3R)-3-hydroxytetradecanoyl-[acyl-carrier-protein] and UDP-N-acetyl-alpha-D-glucosamine
Step 2 of 6: UDP-3-O-acyl-N-acetylglucosamine deacetylase, gene lpxC (Mfla_2262), UniProt Q1GZ08, EC 3.5.1.108
  a UDP-3-O-[(3R)-3-hydroxyacyl]-N-acetyl-alpha-D-glucosamine + H2O = a UDP-3-O-[(3R)-3-hydroxyacyl]-alpha-D-glucosamine + acetate [RHEA:67816]
  Cofactors: Zn(2+)
  Function: Catalyzes the hydrolysis of UDP-3-O-myristoyl-N-acetylglucosamine to form UDP-3-O-myristoylglucosamine and acetate, the committed step in lipid A biosynthesis.
  Evidence for the pathway: by sequence model
Step 6 of 6: Tetraacyldisaccharide 4'-kinase, gene lpxK (Mfla_2089), UniProt Q1GZI1, EC 2.7.1.130
  a lipid A disaccharide + ATP = a lipid IVA + ADP + H(+) [RHEA:67840]
  Evidence for the pathway: by sequence model
